Reaction: Oleoyl-[acyl-carrier protein] [side 1] = Oleoyl-[acyl-carrier protein] [side 2]
Mass and charge balanced. Transport between compartments.

The same reaction in each source database:
- ModelSEED: Octadecenoyl-ACP [outside] = Octadecenoyl-ACP [inside]

Names: fatty-acyl-ACP mitochondrial transport; FA181ACPtm; fatty-acyl-ACP transport

Source identifiers: ModelSEED rxn09757
MetaNetX MNXR136118
